Armc5, Scap, Srebf1 mouse PMID:39491648
Organism: Mus musculus
Type: Gene Ontology causal activity model

Activities in causal order:
1. activity of Armc5 [PMID 39491648]
   is causally upstream of or within step 2 (gene expression) [PMID 39491648]
2. gene expression
   input: Scd1 [PMID 39491648]; Srebf1 [PMID 39491648]
   occurs in: white fat [PMID 39491648]
3. activity of Armc5 [PMID 39491648]
   is causally upstream of or within step 4 (unsaturated fatty acid biosynthetic process) [PMID 39491648]
4. unsaturated fatty acid biosynthetic process
   occurs in: white fat [PMID 39491648]
5. activity of Armc5 [PMID 39491648]
   is causally upstream of or within fatty acid biosynthetic process [PMID 39491648]
6. activity of Armc5 [PMID 39491648]
   is causally upstream of or within step 7 (gene expression) [PMID 39491648]
7. gene expression
   input: Scd1 [PMID 39491648]
   occurs in: adipocyte [PMID 39491648]
8. activity of Armc5 [PMID 39491648]
   is causally upstream of or within protein catabolic process [PMID 39491648]
9. activity of Scap [PMID 39491648]
   is causally upstream of or within protein catabolic process [PMID 39491648]
10. activity of Armc5 [PMID 39491648]
   is causally upstream of or within SREBP signaling pathway [PMID 39491648]
11. protein binding, enabled by Armc5 [PMID 39491648]
12. protein binding, enabled by Srebf1 [PMID 39491648]
13. ubiquitin protein ligase activity, enabled by Armc5 [PMID 39491648]
Other statements:
- Scap
- molecular_function
- protein catabolic process

Gene products: Armc5, Scap, Scd1, Srebf1